Caption: Genomic and transcriptomic methods. NGS and classical PCR can be employed to study genomic and transcriptomic metabolic signatures. For instance, NGS projects led to the identification of mutations in the IDH 1 and 2 genes as recurrent aberrations in AML, followed by the development of targeted therapies. Classical quantitative PCR can be employed to quantify the mitochondrial DNA in cells, which has been linked to leukemia aggressiveness. Finally, NGS studies of the transcriptome by bulk or single‐cell RNA sequencing provide information on gene expression that can improve the understanding of the biological function of metabolic pathways and serve as a basis for correlation with clinical outcomes. AML, acute myeloid leukemia; IDH, isocitrate dehydrogenase; mt, mitochondrial; NGS, next‐generation sequencing; PCR, polymerase chain reaction
Paper: Metabolism in hematology: Technological advances open new perspectives on disease biology and treatment. Eileen Haring, et al. Hemasphere. 2025 May;9(5). PMC12086526, F3
Pathway figure: Genomic and transcriptomic methods
